UDP-2-N-[(3R)-3-hydroxy-16-methylhexadecanoyl]-3-O-[(3R)-3-hydroxyhexadecanoyl]-alpha-D-glucosamine (cpd46198) in ModelSEED biochemistry

formula C48H85N3O20P2, charge -2, mass 1086.155; SMILES CCCCCCCCCCCCC[C@@H](O)CC(=O)O[C@H]1[C@H](O)[C@@H](CO)O[C@H](OP(=O)([O-])OP(=O)([O-])OC[C@H]2O[C@@H](n3ccc(=O)[nH]c3=O)[C@H](O)[C@@H]2O)[C@@H]1NC(=O)C[C@H](O)CCCCCCCCCCCC(C)C; InChIKey QYLBWGUBMIZVSU-HCPYRYFWSA-L

MetaCyc CPD-24232

Formed in:
- UDP-3-O-[(3R)-3-hydroxy-hexadecanoyl]-alpha-D-glucosamine + a (3R)-3-hydroxy-15-methylhexanoyl-[acp] <=> ACP + UDP-2-N-[(3R)-3-hydroxy-16-methylhexadecanoyl]-3-O-[(3R)-3-hydroxyhexadecanoyl]-alpha-D-glucosamine (rxn58234)
Consumed in:
- H2O + UDP-2-N-[(3R)-3-hydroxy-16-methylhexadecanoyl]-3-O-[(3R)-3-hydroxyhexadecanoyl]-alpha-D-glucosamine => 2 H+ + UMP + lipid X (P. gingivalis) (rxn57832)